Causal activity model. Organism: Danio rerio.

1. activity of znf488 [PMID 32680935]
   is causally upstream of or within spinal cord motor neuron cell fate specification [PMID 32680935]
Other statements:
- molecular_function
- spinal cord motor neuron cell fate specification
- znf488

Gene products: znf488

Model: primary motor neuron specification enabled by prdm8 Drer